Caption: Adenosine signaling pathway. Adenosine binds to G-protein coupled receptors (GPCR) resulting in either activation (adenosine A2A and A2B receptors) or inactivation (adenosine A1 and A3 receptors) of adenylyl cyclase (AC). Activation of AC increases the formation of cyclic adenosine monophosphate (cAMP) which binds to protein kinase A (PKA). Active PKA then phosphorylates and thereby modulates cellular responses. ATP: adenosine triphosphate
Paper: Involvement of adenosine signaling pathway in migraine pathophysiology: a systematic review of preclinical studies. Janu Thuraiaiyah, et al. J Headache Pain. 2022;23(1):43. PMC8981838, F1
Pathway figure: Involvement of adenosine signaling pathway in migraine pathophysiology: a systematic review of preclinical studies
